L-valine biosynthesis in Prochlorococcus marinus (strain MIT 9211)

Class: Amino-acid biosynthesis

Sub-pathway: L-valine from pyruvate
Step 2 of 4: Ketol-acid reductoisomerase (NADP(+)), gene ilvC (P9211_13631), UniProt A9BBT2, EC 1.1.1.86
  (2R)-2,3-dihydroxy-3-methylbutanoate + NADP(+) = (2S)-2-acetolactate + NADPH + H(+) [RHEA:22068]
  (2R,3R)-2,3-dihydroxy-3-methylpentanoate + NADP(+) = (S)-2-ethyl-2-hydroxy-3-oxobutanoate + NADPH + H(+) [RHEA:13493]
  Cofactors: Mg(2+)
  Evidence for the pathway: by sequence model
Step 3 of 4: Dihydroxy-acid dehydratase, gene ilvD (P9211_09881), UniProt A9BAQ7, EC 4.2.1.9
  (2R)-2,3-dihydroxy-3-methylbutanoate => 3-methyl-2-oxobutanoate + H2O [RHEA:24809]
  (2R,3R)-2,3-dihydroxy-3-methylpentanoate => (S)-3-methyl-2-oxopentanoate + H2O [RHEA:27694]
  Cofactors: [2Fe-2S] cluster, Mg(2+)
  Function: Functions in the biosynthesis of branched-chain amino acids. Catalyzes the dehydration of (2R,3R)-2,3-dihydroxy-3-methylpentanoate (2,3-dihydroxy-3-methylvalerate) into 2-oxo-3-methylpentanoate (2-oxo-3-methylvalerate) and of (2R)-2,3-dihydroxy-3-methylbutanoate (2,3-dihydroxyisovalerate) into 2-oxo-3-methylbutanoate (2-oxoisovalerate), the penultimate precursor to L-isoleucine and L-valine, respectively.
  Evidence for the pathway: by sequence model
